Functional roles, each with the reactions it catalyses.

Na(+) H(+) antiporter subunit A (TC 2.A.63.1.2)
  H+ [inside] + Na+ [outside] <=> H+ [outside] + Na+ [inside] (rxn05209)
Na(+) H(+) antiporter subunit A (TC 2.A.63.1.3)
  H+ [inside] + Na+ [outside] <=> H+ [outside] + Na+ [inside] (rxn05209)
Na(+) H(+) antiporter subunit B (TC 2.A.63.1.2)
  H+ [inside] + Na+ [outside] <=> H+ [outside] + Na+ [inside] (rxn05209)
Na(+) H(+) antiporter subunit B (TC 2.A.63.1.3)
  H+ [inside] + Na+ [outside] <=> H+ [outside] + Na+ [inside] (rxn05209)
Na(+) H(+) antiporter subunit C (TC 2.A.63.1.2)
  H+ [inside] + Na+ [outside] <=> H+ [outside] + Na+ [inside] (rxn05209)
Na(+) H(+) antiporter subunit C (TC 2.A.63.1.3)
  H+ [inside] + Na+ [outside] <=> H+ [outside] + Na+ [inside] (rxn05209)
Na(+) H(+) antiporter subunit D (TC 2.A.63.1.2)
  H+ [inside] + Na+ [outside] <=> H+ [outside] + Na+ [inside] (rxn05209)
Na(+) H(+) antiporter subunit D (TC 2.A.63.1.3)
  H+ [inside] + Na+ [outside] <=> H+ [outside] + Na+ [inside] (rxn05209)
Na(+) H(+) antiporter subunit E (TC 2.A.63.1.2)
  H+ [inside] + Na+ [outside] <=> H+ [outside] + Na+ [inside] (rxn05209)
Na(+) H(+) antiporter subunit E (TC 2.A.63.1.3)
  H+ [inside] + Na+ [outside] <=> H+ [outside] + Na+ [inside] (rxn05209)
Na(+) H(+) antiporter subunit F (TC 2.A.63.1.2)
  H+ [inside] + Na+ [outside] <=> H+ [outside] + Na+ [inside] (rxn05209)
Na(+) H(+) antiporter subunit F (TC 2.A.63.1.3)
  H+ [inside] + Na+ [outside] <=> H+ [outside] + Na+ [inside] (rxn05209)
Na(+) H(+) antiporter subunit G (TC 2.A.63.1.2)
  H+ [inside] + Na+ [outside] <=> H+ [outside] + Na+ [inside] (rxn05209)
Na(+) H(+) antiporter subunit G (TC 2.A.63.1.3)
  H+ [inside] + Na+ [outside] <=> H+ [outside] + Na+ [inside] (rxn05209)

The SEED subsystem above is Sodium Hydrogen Antiporter.
Class: Membrane Transport > Uni- Sym- and Antiporters